MNXR201634: reaction in the MetaNetX namespace

Reaction: 3,3'-diiodo-L-thyronine (MNXM732211) [side 1] = 3,3'-diiodo-L-thyronine (MNXM732211) [side 2]
Mass and charge balanced. Transport between compartments.

The same reaction in each source database:
- Rhea 71823: 3,3'-diiodo-L-thyronine(out) = 3,3'-diiodo-L-thyronine(in)
